# Influenza virus vaccine (USP)
KEGG drug D04536
Also called: FluShield (TN); Fluarix quadrivalent (TN)

## Efficacy
- Active immunization (influenza virus)

## Products
- AFLURIA (Seqirus PTY), FLUAD (Seqirus), FLUARIX (GlaxoSmithKline Biologicals SA), FLUBLOK TRIVALENT NORTHERN HEMISPHERE (Sanofi Pasteur), FLUCELVAX (Seqirus), FLULAVAL (ID Biomedical Corporation of Quebec), FLUZONE HIGH DOSE NORTHERN HEMISPHERE (Sanofi Pasteur), FLUZONE QUADRIVALENT NORTHERN HEMISPHERE (Bamboo US BidCo LLC), FLUZONE QUADRIVALENT NORTHERN HEMISPHERE (Sanofi Pasteur), FLUZONE TRIVALENT (Bamboo US BidCo LLC), FLUZONE TRIVALENT NORTHERN HEMISPHERE (Sanofi Pasteur)

## Classification
- Anatomical Therapeutic Chemical (ATC) classification > J ANTIINFECTIVES FOR SYSTEMIC USE > J07 VACCINES > J07B VIRAL VACCINES > J07BB Influenza vaccines > J07BB01 Influenza, inactivated, whole virus

## Comment
- ATC code: J07BB01
- Chemical structure group: DG00674
- Product (DG00674): D04536<US> D05182<JP>

## Cross-references
- PubChem: 47206383
